MNXR198442: reaction in the MetaNetX namespace

Reaction: 4-[(E)-2-(3,4-dihydroxyphenyl)ethenyl]-1,7-dihydroxy-2,3,5-trioxabicyclo[2.2.2]oct-7-en-6-one = CO2 + H(+) + excited state fungal oxyluciferin
Mass and charge balanced.
Compounds:
- 4-[(E)-2-(3,4-dihydroxyphenyl)ethenyl]-1,7-dihydroxy-2,3,5-trioxabicyclo[2.2.2]oct-7-en-6-one (MNXM1372366; seedM:cpd36020), C13H10O8, charge 0, SMILES O=C1CC2(/C=C/C3=CC=C(O)C(O)=C3)OOC1(O)C(=O)O2
- CO2 (MNXM13; chebi:16526), CO2, charge 0, SMILES O=C=O
- H(+) (MNXM1; mnx:PROTON), H, charge 1, SMILES [H+]
- excited state fungal oxyluciferin (MNXM741981; metacycM:CPD-20573), C12H9O6, charge -1, SMILES O=C(/C=C/C1=CC=C(O)C(O)=C1)/C=C(/O)C(=O)[O-]

The same reaction in each source database:
- ModelSEED rxn43371: 4-[(E)-2-(3,4-dihydroxyphenyl)ethenyl]-1,7-dihydroxy-2,3,5-trioxabicyclo[2.2.2]oct-7-en-6-one = CO2 + excited state (2E,5E)-6-(3,4-dihydroxyphenyl)-2-hydroxy-4-oxohexa-2,5-dienoate
